Gluconeogenesis in Protochlamydia amoebophila (strain UWE25)

Class: Carbohydrate biosynthesis

Member: Glucose-6-phosphate isomerase, gene pgi (pc0781), UniProt Q6MD44, EC 5.3.1.9
  alpha-D-glucose 6-phosphate = beta-D-fructose 6-phosphate [RHEA:11816]
  Location: Cytoplasm
  Evidence for the pathway: by sequence model
Member: Triosephosphate isomerase, gene tpiA (pc0801), UniProt Q6MD24, EC 5.3.1.1
  D-glyceraldehyde 3-phosphate = dihydroxyacetone phosphate [RHEA:18585]
  Location: Cytoplasm
  Function: Involved in the gluconeogenesis. Catalyzes stereospecifically the conversion of dihydroxyacetone phosphate (DHAP) to D-glyceraldehyde-3-phosphate (G3P).
  Evidence for the pathway: by sequence model
